Network: HPV E6 to NFX1-mediated transcription
KEGG network element N00373, Homo sapiens
Type: Pathogen

Definition
(E6+UBE3A) -| NFX1 =| TERT

Steps
1) (E6+UBE3A) (Alphapapillomavirus protein E6+UBE3A) inhibits NFX1.
2) NFX1 represses expression of TERT.

Perturbants
K21807 (E6)  E6; HPV protein E6

Genes
UBE3A; ubiquitin protein ligase E3A (GeneID 7337)
NFX1; nuclear transcription factor, X-box binding 1 (GeneID 4799)
TERT; telomerase reverse transcriptase (GeneID 7015)

Network maps
Human papillomavirus (HPV) (nt06166)

Pathways
Human papillomavirus infection (hsa05165)

Diseases
Cervical cancer (H00030)

References
Yugawa T and Kiyono T. Molecular mechanisms of cervical carcinogenesis by high-risk human papillomaviruses: novel functions of E6 and E7 oncoproteins. Rev Med Virol 19:97-113 (2009) doi:10.1002/rmv.605
Chung CH and Gillison ML. Human papillomavirus in head and neck cancer: its role in pathogenesis and clinical implications. Clin Cancer Res 15:6758-62 (2009) doi:10.1158/1078-0432.CCR-09-0784
Xu M et al. NFX1 interacts with mSin3A/histone deacetylase to repress hTERT transcription in keratinocytes. Mol Cell Biol 28:4819-28 (2008) doi:10.1128/MCB.01969-07
